A compound

Properties
  Formula: C8H15NO6
  Exact mass: 221.0899
  Mol weight: 221.21

Reactions
  this compound + NAD+ + H2O <=> N-Acetyl-D-glucosaminate + NADH + H+ (R01202, EC 1.1.1.240)

The compound described above: N-Acetyl-alpha-D-glucosamine
KEGG compound C20328

Cross-references
  CAS: 10036-64-3
  PubChem: 163312066
  ChEBI: 44278
  PDB-CCD: NDG[PDBj]
